# Teratocarcinoma cell lines
Organism: Homo sapiens
Source: UniProt tissue, tissue

Members (2):
1. ERVK-5, FOXD3